A KEGG ortholog group

Pathways:
* Renin-angiotensin system (map04614)

Diseases:
* Congenital disorders of glycosylation type II (H00119)
* X-linked syndromic intellectual developmental disorder (H00658)
* X-linked parkinsonism with spasticity (H02963)

The ortholog described above: renin receptor
KEGG ortholog K19514
Symbol: ATP6AP2, PRR

Genes in model organisms:
* Homo sapiens (human): ATP6AP2
* Mus musculus (house mouse): Atp6ap2
* Drosophila melanogaster (fruit fly): ATP6AP2
* Caenorhabditis elegans (nematode): vha-20
* Rattus norvegicus (rat): Atp6ap2
* Danio rerio (zebrafish): atp6ap2

References:
* Oshima Y et al. Roles of the (pro)renin receptor in the kidney. World J Nephrol 3:302-7 (2014) doi:10.5527/wjn.v3.i4.302
